Organism: Homo sapiens
Source: PhosphoSitePlus regulatory sites

Modified sites with a known effect (5):
- S3 phosphorylation: _____MAsGVAVSDG | function: activity, induced; molecular association, regulation; intracellular localization; activity, inhibited; phosphorylation | process: cell cycle regulation; carcinogenesis, induced; cell motility, induced; cell growth, inhibited; cell adhesion, induced; cell motility, inhibited; signaling pathway regulation; autophagy, induced; cell growth, induced; apoptosis, inhibited; cell motility, altered; cell adhesion, altered; cytoskeletal reorganization | protein binding: 14-3-3 zeta (induced); CAP1 (disrupted) | note: induces mitophagy | PMID 11171090; 11276226; 11784854; 12361576; 14634665; 14645219; 17113383; 18070928; 18079118; 18771940; 18957424; 19329994; 20190821; 21571222; 21693580; 23737525; 23841590; 23934191; 24664099; 25595902; 25800056; 26169356; 27153537; 29058761; 31791978; 33657382; 34294886; 34675073; 34995286; 35069199; 35132180; 37059490; 8824278
- S23 phosphorylation: NDMKVRKsSTPEEVK | domain Cofilin_ADF | function: molecular association, regulation | process: cytoskeletal reorganization | protein binding: 14-3-3 zeta (induced) | note: inhibition of depolymerization of actin, cessation of degranulation | PMID 22855535
- S24 phosphorylation: DMKVRKSsTPEEVKK | domain Cofilin_ADF | function: molecular association, regulation | process: cytoskeletal reorganization | protein binding: 14-3-3 zeta (induced) | note: inhibition of depolymerization of actin, cessation of degranulation | PMID 22855535
- S41 phosphorylation: KAVLFCLsEDKKNII | domain Cofilin_ADF | process: cell motility, induced; cytoskeletal reorganization | PMID 38416638
- Y68 phosphorylation: GQTVDDPyATFVKML | domain Cofilin_ADF | function: protein degradation; ubiquitination | process: cell motility, altered; cytoskeletal reorganization | note: inhibits cofilin activity to reduce F-actin contents | PMID 19802004

Protein: CFL1 (cofilin 1)
Protein type: Cytoskeletal; Motility/polarity/chemotaxis; Nuclear receptor co-regulator
UniProt: P23528
